MTFR1 (Homo sapiens): relations recorded in Comparative Toxicogenomics Database
Gene-to-gene relations here were derived automatically, often by joining two papers through a shared chemical. They need not mean that one gene acts on the other.

MTFR1 has its state changed by AQP7 [PMID 11972053, 32406909]; AQP9 [PMID 11972053, 19341753, 32406909]; AS3MT [PMID 28537708, 32406909]; CTSL [PMID 23968587, 32406909]; GSTO1 [PMID 16930657, 32406909]; PNP [PMID 12928150, 19248796, 32406909]; SLCO1B1 [PMID 16479312, 32406909].
MTFR1 is affected by 2,3,7,8-tetrachlorodibenzodioxine [PMID 20106945, 21632981]; 2-palmitoylglycerol [PMID 37199045]; 5-aza-2'-deoxycytidine [PMID 23300844]; FR900359 [PMID 37730182]; Vitamin E [PMID 19244175]; acrolein [PMID 32699268]; aflatoxin B1 [PMID 27153756]; all-trans-retinoic acid [PMID 23724009, 33167477]; alpha-pinene [PMID 32699268]; arsenite(3-) [PMID 32406909]; atrazine [PMID 22378314, 25929836]; benzo[a]pyrene [PMID 27901495]; benzo[a]pyrene diol epoxide I [PMID 20018196]; benzo[e]pyrene [PMID 30157460]; cisplatin [PMID 23300844]; cyclosporin A [PMID 20106945, 25562108, 27989131]; doxorubicin [PMID 29803840]; ethyl methanesulfonate [PMID 23649840]; fluoxetine [PMID 37386098]; formaldehyde [PMID 23649840]; lead(0) [PMID 28903495]; methapyrilene [PMID 30157460]; ozone [PMID 32699268]; picoxystrobin [PMID 33512557]; quercetin [PMID 21632981, 35688186].
MTFR1 is affected by rotenone [PMID 33512557]; sulindac sulfide [PMID 16184548]; sunitinib [PMID 31533062]; thapsigargin [PMID 22378314]; tunicamycin [PMID 22378314]; valproic acid [PMID 19101580, 23179753, 25064622, 25979313, 29154799]; volatile organic compound [PMID 32699268].
MTFR1 is in a complex with G3BP1.